Relations of Homo sapiens MRPL20-DT in Comparative Toxicogenomics Database, through Pathway Commons

MRPL20-DT is affected by acrylamide [PMID 32763439].